TRNA modification in Anaeromyxobacter dehalogenans (strain 2CP-C)

Class: tRNA modification

Member: tRNA-cytidine(32) 2-sulfurtransferase, gene ttcA (Adeh_0903), UniProt Q2IPE3, EC 2.8.1.-
  cytidine(32) in tRNA + S-sulfanyl-L-cysteinyl-[cysteine desulfurase] + AH2 + ATP => 2-thiocytidine(32) in tRNA + L-cysteinyl-[cysteine desulfurase] + A + AMP + diphosphate + H(+) [RHEA:57048]
  Cofactors: Mg(2+), [4Fe-4S] cluster
  Location: Cytoplasm
  Evidence for the pathway: by sequence model
